MCC
Type: complex
Organism: Homo sapiens
Identifier: SIGNOR-C382
Members: BUB3, BUB1B, CDC20, MAD2L1

Targets:
MCC (complex) down-regulates the activity of APC-c (complex) by binding. PMID 25092294